MNXR144591: tetrahydropteroyl-poly-gamma-glutamate gamma-glutamylhydrolase

Reaction: tetrahydrofolyl-poly(glutamic acid) macromolecule (MNXM1103840) = (6S)-5,6,7,8-tetrahydrofolate (MNXM1103936) + Poly-L-glutamate (MNXM21045)
Not balanced or not checked.
EC numbers: 3.4.19.9 (folate gamma-glutamyl hydrolase)

The same reaction in each source database:
- ModelSEED rxn06628 (tetrahydropteroyl-poly-gamma-glutamate gamma-glutamylhydrolase; R04242): THF-L-glutamate = Tetrahydrofolate + Poly-L-glutamate
